Caption: (a) Acetate is a precursor in pathways of lipogenesis and cholesterol synthesis. Cholesterol (LDL) deposited in vascular tissues of various organs causes blockage and triggers TLRs which in turn upregulate pro-inflammatory pathway genes. Butyrate enhances calcification which can block blood vessels. SCFAs in excessive amounts can produce oxidative stress response via ROS production, which can cause inflammation if the process is dysregulated. SCFAs can activate immune cells via GPRs with resultant release in pro-inflammatory cytokines through various signalling pathways. SCFAs on young mice impart pro-inflammatory situations and exacerbate colitis. (b) Dysbiosis of gut microbiota and SCFAs leads to various diseases
Paper: SCFAs’ pleiotropic role in pathogenesis and salutogenesis: mechanisms in exacerbation and regulation of inflammation and fibrosis from gut to host. Saleem Ahmad, et al. J Med Microbiol. 2026;75(1). PMC12856160, F2
Pathway figure: SCFAs’ pleiotropic role in pathogenesis and salutogenesis: mechanisms in exacerbation and regulation of inflammation and fibrosis from gut to host
